RTK1 (SGD:S000002183)
GO-CAM causal activity model. Organism: Saccharomyces cerevisiae S288C.

Annotated activities:
- RTK1 has no recorded biological process [no data found: GO_REF:0000015]
- RTK1 has protein serine/threonine kinase activity [sequence similarity: PMID 20404084]
Other statements:
- RTK1 (located in cell periphery) [direct assay: PMID 23785265]
- RTK1 (located in cellular bud neck) [direct assay: PMID 23785265]